# protein S100-B
KEGG ortholog K23770
Symbol: S100B

[Functional classification]
KEGG Orthology (KO) > Brite Hierarchies > Protein families: signaling and cellular processes > Domain-containing proteins not elsewhere classified
Domain-containing proteins not elsewhere classified > EF-hand domain-containing proteins > S100 proteins

[Genes in model organisms]
Homo sapiens (human): S100B
Mus musculus (house mouse): S100b
Rattus norvegicus (rat): S100b
Danio rerio (zebrafish): s100b

[Cross-references]
TC: 8.A.81.1.4

[References]
Allore RJ et al. Cloning and expression of the human S100 beta gene. J Biol Chem 265:15537-43 (1990) PMID:2394738
